Amino Acid Metabolism:Alanine, aspartate and glutamate metabolism in an organism that the file does not name
Subsystem of OptFlux repository model iCY1106, a genome-scale metabolic model of an organism that the file does not name. It holds 23 reactions and 26 genes.

- 2-oxoglutarate + l-aspartate <-> oxaloacetate + l-glutamate in the mitochondrion. aspartate aminotransferase (EC 2.6.1.1), encoded by (MA-162-320) or (MA-334-14).
- 2-oxoglutarate + l-aspartate <-> oxaloacetate + l-glutamate in the peroxisome. L-Aspartate:2-oxoglutarate aminotransferase (EC 2.6.1.1), no gene assigned.
- H2O + 2-Oxosuccinamate -> oxaloacetate + ammonia in the cytoplasm. omega-amidase (EC 3.5.1.3), encoded by MA-210-130.
- 2-oxoglutarate + l-aspartate <-> oxaloacetate + l-glutamate in the cytoplasm. aspartate aminotransferase (EC 2.6.1.1), encoded by MA-189-169.
- 2-oxoglutarate + L-alanine <-> pyruvate + l-glutamate in the cytoplasm. Alanine transaminase (EC 2.6.1.2), encoded by (MA-036-1) or (MA-162-399).
- H2O + 2-Oxosuccinamate -> oxaloacetate + ammonia in the extracellular. omega-amidase (EC 3.5.1.3), encoded by MA-210-130.
- H+ + NADH + 2-oxoglutarate + l-glutamine -> nad+ + 2 l-glutamate in the cytoplasm. glutamate synthase (NADH) (EC 1.4.1.14), encoded by MA-067-169.
- H+ + NADPH + 2-oxoglutarate + l-glutamine -> NADP+ + 2 l-glutamate in the cytoplasm. glutamate synthase (NADH) (EC 1.4.1.13), encoded by MA-067-169.
- 2-oxoglutarate + NADPH + H+ + ammonia -> NADP+ + H2O + l-glutamate in the mitochondrion. glutamate dehydrogenase [NAD(P)[m] +] (EC 1.4.1.3), encoded by MA-073-492.
- H+ + NADPH + 2-oxoglutarate + ammonia -> H2O + NADP+ + l-glutamate in the cytoplasm. glutamate dehydrogenase [NAD(P)[m] +] (EC 1.4.1.3), encoded by MA-210-49.
- 2 H2O + NADP+ + (S)-1-pyrroline-5-carboxylate -> H+ + NADPH + l-glutamate in the cytoplasm. 1-pyrroline-5-carboxylate dehydrogenase (EC 1.5.1.12), encoded by MA-153-270.
- NADP+ + 2 H2O + (S)-1-pyrroline-5-carboxylate -> NADPH + H+ + l-glutamate in the mitochondrion. 1-pyrroline-5-carboxylate dehydrogenase (EC 1.5.1.12), encoded by (MA-120-95) or (MA-153-270).
- 2 adenosine 5'-triphosphate + H2O + l-glutamine + hydrogencarbonate -> H+ + 2 adenosine 5'-diphosphate + orthophosphate + l-glutamate + carbamoyl phosphate in the cytoplasm. Carbamoyl-phosphate synthase (glutamine-hydrolysing) (EC 6.3.5.5), encoded by (MA-326-6 and MA-112-345) or (MA-307-1).
- l-aspartate + carbamoyl phosphate -> orthophosphate + n-carbamoyl-l-aspartate in the cytoplasm. aspartate carbamoyltransferase (EC 2.1.3.2), encoded by (MA-184-79 and MA-184-102) or (MA-326-6) or (MA-112-345).
- H2O + 5-phospho-alpha-d-ribose 1-diphosphate + l-glutamine -> diphosphate + l-glutamate + 5-phospho-d-ribosylamine in the cytoplasm. amidophosphoribosyltransferase (EC 2.4.2.14), encoded by MA-268-8.
- 2 adenosine 5'-triphosphate + H2O + hydrogencarbonate + l-glutamine -> H+ + orthophosphate + 2 adenosine 5'-diphosphate + l-glutamate + carbamoyl phosphate in the mitochondrion. Carbamoyl-phosphate synthase (glutamine-hydrolysing) (EC 6.3.5.5), encoded by MA-326-6 and MA-112-345.
- l-aspartate + carbamoyl phosphate -> orthophosphate + n-carbamoyl-l-aspartate in the mitochondrion. aspartate carbamoyltransferase (EC 2.1.3.2), encoded by (MA-184-79 and MA-184-102) or (MA-326-6) or (MA-112-345).
- adenosine 5'-triphosphate + H2O + l-glutamine + l-aspartate -> H+ + adenosine 5'-monophosphate + diphosphate + l-glutamate + l-asparagine in the cytoplasm. Asparagine synthase (EC 6.3.5.4), encoded by (MA-173-85) or (MA-297-323) or (MA-326-162).
- n6-(1,2-dicarboxyethyl)-anp <-> adenosine 5'-monophosphate + fumarate in the cytoplasm. adenylosuccinate lyase (EC 4.3.2.2), encoded by MA-213-539.
- argininosuccinate <-> l-arginine + fumarate in the cytoplasm. Argininosuccinate lyase (EC 4.3.2.1), encoded by MA-072-196.
- H2O + l-asparagine -> ammonia + l-aspartate in the cytoplasm. L-asparaginase (EC 3.5.1.1), encoded by MA-090-247.
- adenosine 5'-triphosphate + l-aspartate + l-citrulline -> H+ + adenosine 5'-monophosphate + diphosphate + argininosuccinate in the cytoplasm. Argininosuccinate synthase (EC 6.3.4.5, 2.4.1.-), encoded by (MA-055-336) or (MA-297-69).
- GTP C10H12N5O14P3 + l-aspartate + IMP <-> H+ + orthophosphate + GDP C10H12N5O11P2 + n6-(1,2-dicarboxyethyl)-anp in the cytoplasm. Adenylosuccinate synthase (EC 6.3.4.4), encoded by MA-213-50.

Genes: MA-162-320, MA-334-14, MA-189-169, MA-173-85, MA-297-323, MA-326-162, MA-090-247, MA-210-130, MA-036-1, MA-162-399, MA-055-336, MA-297-69, MA-072-196, MA-213-50, MA-213-539, MA-184-79, MA-184-102, MA-326-6, MA-112-345, MA-067-169, MA-073-492, MA-210-49, MA-153-270, MA-120-95, MA-307-1, MA-268-8